# IL6R
Organism: Homo sapiens
Protein name: Interleukin-6 receptor subunit alpha

Ligands in cell-cell communication lists:
1. IL6 (Interleukin-6): listed by Baccin 2019 (via LIANA), CellCall (via LIANA), CellTalkDB, ConnectomeDB2025, EMBRACE (via LIANA), Guide to Pharmacology (via LIANA), HPMR (via LIANA), Kirouac 2010 (via LIANA), LRdb, NicheNet v1, NicheNet v2, OmniPath ligrecextra, Pavlicev 2017, Qiao 2014, Ramilowski 2015, Raredon 2019, connectomeDB2020, iTALK; secreted ligand; literature supported; stimulation; cytokine; Interleukins; PMID 12829785, 3136546, 14557255, 18923185, 7744001, 9694899, 21071413, 7744875, 8706672, 1995637, 9028955, 2788034, 12643274, 15895091, 18775332, 28265003, 7893704, 23663276, 11238858, 8702737, 28134246, 17145710, 18067990, 14656210, 36930708, 23331499, 8676083
2. CNTF (Ciliary neurotrophic factor): listed by Baccin 2019 (via LIANA), CellCall (via LIANA), CellTalkDB, Cellinker (via LIANA), ConnectomeDB2025, EMBRACE (via LIANA), LIANA consensus, LRdb, NicheNet v1, NicheNet v2, OmniPath ligrecextra, Qiao 2014, Ramilowski 2015, connectomeDB2020, iTALK; secreted ligand; literature supported; predicted; PMID 1281789, 12643274
3. ADAM17 (Disintegrin and metalloproteinase domain-containing protein 17): listed by CellTalkDB, ConnectomeDB2025, LIANA consensus, NicheNet v1, NicheNet v2; inferred from the human pair; predicted; PMID 22575642
4. IL11 (Interleukin-11): listed by CellCall (via LIANA), Cellinker (via LIANA), LIANA consensus, NicheNet v2
5. FSTL5 (Follistatin-related protein 5): listed by Cellinker (via LIANA), LIANA consensus, NicheNet v2
6. ADAM10 (Disintegrin and metalloproteinase domain-containing protein 10): listed by CellTalkDB, LIANA consensus; PMID 21454673
7. CD248 (Endosialin): listed by CellPhoneDB v5, ICELLNET v2; ligand-receptor; Cytokine; PMID 35922511
8. IL18BP (Interleukin-18-binding protein): listed by Cellinker (via LIANA), NicheNet v2
9. MPZ (Myelin protein P0): listed by Cellinker (via LIANA), NicheNet v2
10. AXL (Tyrosine-protein kinase receptor UFO): listed by Cellinker (via LIANA)
11. BTNL9 (Butyrophilin-like protein 9): listed by NicheNet v2
12. D-Mannose: listed by MetaLinksDB; metabolite binding; score 800
13. ICAM5 (Intercellular adhesion molecule 5): listed by ICELLNET v2; Cytokine; PMID 32822567
14. IGFBP7 (Insulin-like growth factor-binding protein 7): listed by ICELLNET v2; Cytokine; PMID 32822567
15. IGFBPL1 (Insulin-like growth factor-binding protein-like 1): listed by ICELLNET v2; Cytokine; PMID 32822567
16. IL27 (Interleukin-27 subunit alpha): listed by NicheNet v1; predicted
17. L-Cysteine: listed by MetaLinksDB; metabolite binding; score 800
18. LRTM2 (Leucine-rich repeat and transmembrane domain-containing protein 2): listed by NicheNet v2
19. LTF (Lactotransferrin): listed by ICELLNET v2; Cytokine; PMID 32822567
20. Sulfate: listed by MetaLinksDB; metabolite binding; score 800
21. WFIKKN2 (WAP, Kazal, immunoglobulin, Kunitz and NTR domain-containing protein 2): listed by ICELLNET v2; Cytokine; PMID 32822567